Therapeutic targets and biological mechanisms of Centella asiatica on hepatic fibrosis: a study of network pharmacology
Potential therapeutic targets and biological mechanisms of Centella asiatica on hepatic fibrosis: a study of network pharmacology. Yuli Fan, et al. Ann Transl Med. 2021 Jun;9(11):932. PMC8263891, F7

Drug component target disease KEGG pathway interaction network (the node size is proportional to·the node degree). KEGG, Kyoto Encyclopedia of Genes and Genomes.
